Curated chemical-gene interactions, Comparative Toxicogenomics Database
Organism: Oreochromis niloticus

Interactions in context:
- SLC25A37 protein binds to and results in increased transport of the compound (PMID 29305420)

Compound: cobaltous chloride (MeSH C018021)
